SynGO synapse annotation of Slitrk1
GO-CAM causal activity model. Organism: Rattus norvegicus.
Rationale: Figure 1j, 2: confocal imaging of immunofluorescence labeling for Slitrk1, Bassoon (BSN) and PSD-95 (DLG4) in hippocampal neurons from rat brain cryosections showed localization was "opposed to the presynaptic marker Bassoon, confirming a postsynaptic localization." Localization to dendritic spines was confirmed at higher magnification (Fig. 2). Based on the known transmembrane topology of this protein, "integral component of ... membrane" term was selected.. Experimental description: M&M: "Immunofluorescent staining for synaptic proteins in hippocampal sections was performed in 16 μm-thick cryosections from rat brains perfused with 2% paraformaldehyde (PFA) solution." antibody: goat Anti-Slitrk1, R&D Systems, Cat #AF3009; RRID: AB_2190304
Gene products: Slitrk1

Annotated activities:
1. activity of Slitrk1 [PMID 29983322]
   occurs in: postsynaptic membrane (part of glutamatergic synapse (part of hippocampal formation)) [PMID 29983322]